Text mining of the figure suggests these Homo sapiens genes: TNF, LAP, ACE2
Text mining of the figure suggests these Mus musculus genes: Tnf, Ace2, Ang2, Ang5, Ang6, Ang3, Ang4

Caption: Modulation of signaling pathways by SARS‐CoV‐2 virus. Coronavirus disease occurs upon entry of the virus through the airway and mouth and affects the lung initially because of the presence of the ACE2 receptors on the surface of type II alveolar cells that bind to the spike protein. The virus multiplies rapidly within the host cell and infects other cells by the interaction of TLR to PAMPs present on the surface of microbial cells. This triggers the activation NF‐κB pathway which is responsible for transcriptional induction of pro‐inflammatory cytokines through the JAK/STAT signaling pathway. It also activates TLR and TCR pathways in different innate immune cells. High levels of cytokines lead to mitochondrial malfunction. The deregulated NF‐κB pathway in these patients can cause extensive pulmonary endothelial cell injury and tissue damage that is central to the pathogenesis of ARDS. Also, when the virus binds to the ACE2 receptor on the host cell membrane, it causes downregulation of MAS and the ACE2 receptor in a COVID‐19 patient. The failure of the ACE2/Ang‐(1–7)/MAS pathway increases inflammation and contributes to tissue dysfunction, thrombosis, and fibrosis (Donoghue et al., ; Kuriakose et al., ).
Paper: A comprehensive review on modulation of SIRT1 signaling pathways in the immune system of COVID‐19 patients by phytotherapeutic melatonin and epigallocatechin‐3‐gallate. Vineeta Chattree, et al. J Food Biochem. 2022 Jun 3 :e14259. PMC9347991, F1
Pathway figure: Comprehensive review on modulation of SIRT1 signaling pathways in the immune system of COVID‐19 patients by phytotherapeutic melatonin and epigallocatechin‐3‐gallate
